Pathway figure: Pathways of biosynthesis of the aspartate family of amino acids, including sulphur assimilation, and the pathway of anthocyanin synthesis
Paper: The effects of enhanced methionine synthesis on amino acid and anthocyanin content of potato tubers. Gábor Dancs, et al. BMC Plant Biol. 2008;8:65-65. PMC2438360, F7

Caption: Pathways of biosynthesis of the aspartate family of amino acids, including sulphur assimilation, and the pathway of anthocyanin synthesis. The hypothetical connection between the methionin and anthocyanin synthesis is indicated in light green. Arrows in colour depict the effect of enhanced methionin synthesis. DHDPS, dihydrodipicolinate synthase; OPHS, O-phospho-homoserine; TS threonine synthase; CgS, cystathionine γ-synthase; CbL, cystathione β-lyase; MS, methionine synthase; MGL, methionine γ-lyase; SAM, S-adenosyl-L-methionine, SMM, S-methylmethionine; SAH, S-adenosylhomocysteine; SAHH, S-adenosylhomocysteine hydrolase; PAL, phenylalanine ammonia-lyase.
